Enzyme: PR:Q92793
Species: Homo sapiens
Database: iPTMnet

Substrates (acetylation sites) (10):
- ONECUT1 (one cut homeobox 1): K339 (PRO); PMID 15304484
- PTEN (phosphatase and tensin homolog): K402 (PRO); PMID 18757404
- STAT1 (signal transducer and activator of transcription 1): K410 (PRO); K413 (PRO); PMID 16481475
- CIITA (class II major histocompatibility complex transactivator): K141 (PRO); K144 (PRO); PMID 11046145
- ATXN7 (ataxin 7): K257 (PRO); PMID 19955365
- IRF9 (interferon regulatory factor 9): K81 (PRO); PMID 17923090
- STAT2 (signal transducer and activator of transcription 2): K182 (PRO); K184 (PRO); K194 (PRO); K197 (PRO); K384 (PRO); K390 (PRO); K415 (PRO); K419 (PRO); K592 (PRO); PMID 17923090
- IFNAR2 (interferon alpha and beta receptor subunit 2): K399 (PRO); PMID 17923090
- GCM1 (GCM transcription factor 1): K367 (PRO); K406 (PRO); K409 (PRO); PMID 16166624
- CREB1 (cAMP responsive element binding protein 1): K136 (PRO); K91 (PRO); K94 (PRO); PMID 12595525
